Pathway figure: Heme oxygenase 1: a novel oncogene in multiple gynecological cancers
Paper: Heme oxygenase 1: a novel oncogene in multiple gynecological cancers. Jia-Jing Lu, et al. Int J Biol Sci. 2021;17(9):2252-2261. PMC8241721, F2
Candidate Homo sapiens genes, from OCR of the figure and alias matching: KEAP1, BAX, ZEB1

Caption: The mechanism of HO-1 in ovarian cancer. In OC cells, the combination of VEGF and VEGFR, plus the abnormal activation of MAPK and PI3K/ AKT signaling pathways can cause Nrf2 to dissociate from the Nrf2-Keap1 complex and increase the translocation of nucleus. Within the nucleus, Nrf2 binds to ARE, activating the transcription of its downstream gene HO-1. High levels of LC3-I, vimentin, Zeb1 and Bcl-2 can be observed in OC cells, while the level of LC3-II, keratin, Bax decrease. Therefore, up-regulating of the Nrf2/HO-1 pathway inhibits ROS-dependent apoptosis and autophagy in OC cells, increasing tumor microvessel density and promoting the growth and metastasis of OC. EMT also participate in this process collaboratively. OC: ovarian cancer; VEGF: vascular endothelial growth factor; VEGFR: VEGF receptor; Nrf2: nuclear factor E2-related factor 2; Keap1: kelch-like ECH-related protein 1; ARE: antioxidant-responsive element; LC3: light chain3; EMT: epithelial-mesenchymal transition.
